Automatic matches of the figure's words to Homo sapiens gene names (unchecked): AZU1, HDLBP, SLBP, STAM2, HEBP1, ATP8A2, ACACB, BCL2A1

Caption: Abbreviations include: ACC2, acetyl-CoA carboxylase 2; CE, cholesterol ester; DAG, diacylglycerol; HBP, hexosamine biosynthetic pathway; PL, phospholipid; PPP, pentose phosphate pathway.
Paper: Metabolic remodeling in the hypertrophic heart: Fuel for thought. John C. Chatham, et al. Circ Res. ;111(6):666-668. PMC3462817, F1
Pathway figure: Metabolic remodeling in the hypertrophic heart: Fuel for thought
